A KEGG ortholog group

[Pathways]
- Two-component system (map02020)

[Functional classification]
- Enzymes > 7. Translocases > 7.2  Catalysing the translocation of inorganic cations > 7.2.2  Linked to the hydrolysis of a nucleoside triphosphate > 7.2.2.6  P-type K+ transporter

Name of this ortholog: potassium-transporting ATPase ATP-binding subunit
KEGG ortholog K01547
Symbol: kdpB
EC: 7.2.2.6

[Genes in model organisms]
- Escherichia coli K-12 MG1655: kdpB
- Mycobacterium tuberculosis H37Rv: kdpB
- Pseudomonas aeruginosa PAO1: kdpB
- Synechocystis sp. PCC 6803: kdpB

[Cross-references]
- COG: COG2216
- GO: 0008556
- TC: 3.A.3.7

[References]
- Siebers A and Altendorf K. Characterization of the phosphorylated intermediate of the K+-translocating Kdp-ATPase from Escherichia coli. J Biol Chem 264:5831-8 (1989) PMID:2522440
